Organism: Homo sapiens

Regulation collected from pathway and interaction resources:
1. CREB1 (Cyclic AMP-responsive element-binding protein 1) activates [this gene product] [SPIKE; PMID 21084670]
2. Signalling regulators without a cited paper, each activates [this gene product]: TLR1 [Wang]
3. HIF1A (Hypoxia-inducible factor 1-alpha) induces transcription of [this gene product] [DoRothEA-A, GEREDB, HTRIdb, PAZAR, TFe, TRRUST, DoRothEA confidence A; PMID 16854377, 17998063, 19828020, 20606117, 20727156]
4. CREB1 (Cyclic AMP-responsive element-binding protein 1) induces transcription of [this gene product] [ExTRI, NTNU.Curated; PMID 18034423, 9605932]
5. PPARG (Peroxisome proliferator-activated receptor gamma) induces transcription of [this gene product] [ExTRI, GEREDB, NTNU.Curated; PMID 18703634, 20093039]
6. SP1 (Transcription factor Sp1) induces transcription of [this gene product] [DoRothEA-A, ExTRI, GEREDB, HTRI, HTRIdb, TRRUST, DoRothEA confidence A; PMID 18034423, 21087445]
7. EPAS1 (Endothelial PAS domain-containing protein 1) regulates transcription of [this gene product] [PAZAR; PMID 20061373]
8. HBP1 (HMG box-containing protein 1) represses transcription of [this gene product] [ExTRI, GEREDB, TFactS, TRRUST, DoRothEA confidence A; PMID 20383199]
9. MYC (Myc proto-oncogene protein) induces transcription of [this gene product] [TFactS; PMID 11085504]
10. NFKB1 (Nuclear factor NF-kappa-B p105 subunit) induces transcription of [this gene product] [KEGG, TRRUST, DoRothEA confidence D; PMID 18710704]
11. RELA (Transcription factor p65) induces transcription of [this gene product] [TRRUST, DoRothEA confidence D; PMID 18710704]
12. hsa-miR-451a targets the mRNA of [this gene product] [miR2Disease, miRTarBase, miRecords; PMID 19318487, 24138931, 26884830, 28086136, 34112884, 38379319]
13. hsa-miR-1246 targets the mRNA of [this gene product] [miRTarBase; PMID 34112884]
14. hsa-miR-654-5p targets the mRNA of [this gene product] [miRTarBase; PMID 31608058]
15. Binding partners, no direction known: BNIPL [HINT, HPRD, Lit-BM-17; PMID 12681488, 21988832]; CEBPB [KEGG]; COPS5 [HINT, HPRD, InnateDB, Lit-BM-17, SPIKE; PMID 11089976, 15757663, 16713569]; COPS6 [HPRD, SPIKE; PMID 15757663]; FOS [KEGG]; GORASP2 [HPRD, SPIKE; PMID 16189514, 16713569]; [this gene product] [DIP, HINT, HPRD, HuRI, IntAct; PMID 20534506, 10353846, 11170644, 11997397, 17526494, 18794110, 19090677, 19836948, 20185308, 21168764, 22782901, 22931430, 22949182, 23028743, 25050663, 25697265, 25743213, 26364929, 27156768, 27299179, 27619729, 29259749, 29575754, 29669180, 30195326, 32433911, 33062162, 33645533, 34459191, 35252348, 38539088, 8610159, 8643551, 25416956, 31515488, 32296183]; SOX9 [KEGG]; SRA1 [KEGG]; STRN4 [HPRD, SPIKE; PMID 16169070]; TP53 [BioGRID, HPRD; PMID 26980763, 18815136]; ZNF408 [HPRD, SPIKE; PMID 15231747, 16189514]

Intercellular roles and location: extracellular, intracellular, ligand, receptor, secreted

Target: MIF
Identifier: P14174
Protein name: Macrophage migration inhibitory factor